MNXR160963: Phospholipase A2 (20:5(5Z,8Z,11Z,14Z,17Z)/18:1(9Z)) (phosphatidylethanolamine)

Reaction: 1-20:5(5Z,8Z,11Z,14Z,17Z)-2-lysophosphatidylethanolamine + (9Z)-octadecenoate = Phosphatidylethanolamine(20:5(5Z,8Z,11Z,14Z,17Z)/18:1(9Z)) + H2O
Not balanced or not checked.
Compounds:
- 1-20:5(5Z,8Z,11Z,14Z,17Z)-2-lysophosphatidylethanolamine (MNXM1091657; biggM:1agpe205)
- (9Z)-octadecenoate (MNXM1364393; chebi:30823), C18H33O2, charge -1, SMILES CCCCCCCC/C=C\CCCCCCCC(=O)[O-]
- Phosphatidylethanolamine(20:5(5Z,8Z,11Z,14Z,17Z)/18:1(9Z)) (MNXM1093903; biggM:pe205n31819Z)
- H2O (WATER; mnx:WATER), H2O, charge 0, SMILES [H]O[H]

The same reaction in each source database:
- BiGG PLA2PE_EPA_OLE_c (Phospholipase A2 (20:5(5Z,8Z,11Z,14Z,17Z)/18:1(9Z)) (phosphatidylethanolamine)): H+ + Octadecenoate (n-C18:1) + 1-20:5(5Z,8Z,11Z,14Z,17Z)-2-lysophosphatidylethanolamine = H2O H2O + Phosphatidylethanolamine(20:5(5Z,8Z,11Z,14Z,17Z)/18:1(9Z))
